C5-Branched dibasic acid metabolism in an unnamed organism
Subsystem of iKS1317 (BioModels BIOMD0000001087), a genome-scale metabolic model of an unnamed organism. It holds 5 reactions and 7 genes.
The model assigns no subsystems; reactions are grouped by the KEGG pathway of their KEGG reaction, so a group may be only a fragment of its pathway.

reaction | equation | compartment | EC | gene rule | PMID
ACLS: acetolactate synthase | H+ + 2 Pyruvate => (S)-2-Acetolactate + CO2 | cytoplasm | 2.2.1.6 | (SCO5512 or SCC57A.40c or SCO6584) and ilvH | -
OXBPTA: phosphate acetyltransferase | 2-Oxobutanoate + H+ + O2 + Phosphate => CO2 + Hydrogen peroxide + Propanoyl phosphate | cytoplasm | - | - | -
CITCIa2: (R)-2-Methylmalate hydro-lyase (2-methylmaleate-forming) | (R)-2-Methylmalate <=> 2-Methylmaleate + H2O | cytoplasm | 4.2.1.35 | leuC and leuD | -
CITCIb: 2-methylmaleate hydratase | 2-Methylmaleate + H2O <=> D-erythro-3-Methylmalate | cytoplasm | 4.2.1.35 | leuC and leuD | -
ERTHMMOR: (2R,3S)-3-methylmalate:NAD+ oxidoreductase | 2-Oxobutanoate + CO2 + H+ + Nicotinamide adenine dinucleotide - reduced <=> Nicotinamide adenine dinucleotide + D-erythro-3-Methylmalate | cytoplasm | 1.1.1.85 | leuB | -